SynGO synapse annotation of Cntnap1
Organism: Rattus norvegicus
Type: Gene Ontology causal activity model
Rationale: Using immunopurification of the docked synaptic vesicle compartment from total brain, this study identified Caspr1 in this fraction.. Experimental description: Three- to four-weeks-old male Wistar-rats were obtained

Annotated activities:
1. activity of Cntnap1 [cell fractionation, mass spectrometry: PMID 19187093]
   occurs in: presynaptic active zone (part of brain) [PMID 19187093]

Gene products: Cntnap1